TonB-dependent receptor hypothetical protein (PA4897); also called optI

Organism: Pseudomonas aeruginosa PAO1
Location: Outer Membrane
General function: transport, cell surface receptor signaling pathway
Specific function: receptor activity, transporter activity, signaling receptor activity